Blasche2021 - Metabolic cooperation and spatiotemporal niche partitioning in a kefir microbial community (BioModels MODEL2204300001): Transport reactions (part 1 of 4)
Organism: a member of a kefir microbial community
531 reactions and 192 genes.

1. 1,2 diacylglycerol transport via flipping (periplasm to cytoplasm, n-C16:1)
   1,2-Diacyl-sn-glycerol (dihexadec-9-enoyl, n-C16:1) [periplasm] => 1,2-Diacyl-sn-glycerol (dihexadec-9-enoyl, n-C16:1) [cytosol]

2. 1,2 diacylglycerol transport via flipping (periplasm to cytoplasm, n-C18:1)
   1,2-Diacyl-sn-glycerol (dioctadec-11-enoyl, n-C18:1) [periplasm] => 1,2-Diacyl-sn-glycerol (dioctadec-11-enoyl, n-C18:1) [cytosol]

3. (S)-Propane-1,2-diol transport via diffusion (extracellular to periplasm)
   (S)-Propane-1,2-diol [extracellular space] <=> (S)-Propane-1,2-diol [periplasm]
   Genes: G_PROKKA_00565

4. (S)-Propane-1,2-diol facilitated transport (periplasm)
   (S)-Propane-1,2-diol [periplasm] <=> (S)-Propane-1,2-diol [cytosol]

5. 1,3-propanediol transporter via diffusion (extracellular to periplasm)
   1,3-Propanediol [extracellular space] <=> 1,3-Propanediol [periplasm]

6. 1,3-propanediol transporter (facilitated diffusion, periplasm)
   1,3-Propanediol [periplasm] <=> 1,3-Propanediol [cytosol]

7. 23cAMP transport via diffusion (extracellular to periplasm)
   2',3'-Cyclic AMP [extracellular space] <=> 2',3'-Cyclic AMP [periplasm]
   Genes: G_PROKKA_00565

8. 23cCMP transport via diffusion (extracellular to periplasm)
   2',3'-Cyclic CMP [extracellular space] <=> 2',3'-Cyclic CMP [periplasm]
   Genes: G_PROKKA_00565

9. 23cGMP transport via diffusion (extracellular to periplasm)
   2',3'-Cyclic GMP [extracellular space] <=> 2',3'-Cyclic GMP [periplasm]
   Genes: G_PROKKA_00565

10. 23cUMP transport via diffusion (extracellular to periplasm)
   2',3'-Cyclic UMP [extracellular space] <=> 2',3'-Cyclic UMP [periplasm]
   Genes: G_PROKKA_00565

11. 2-Acyl-sn-glycero-3-phosphoethanolamine (n-C12:0) transporter via facilitated diffusion (periplasm)
   2-Acyl-sn-glycero-3-phosphoethanolamine (n-C12:0) [periplasm] => 2-Acyl-sn-glycero-3-phosphoethanolamine (n-C12:0) [cytosol]

12. 2-Acyl-sn-glycero-3-phosphoethanolamine (n-C14:0) transporter via facilitated diffusion (periplasm)
   2-Acyl-sn-glycero-3-phosphoethanolamine (n-C14:0) [periplasm] => 2-Acyl-sn-glycero-3-phosphoethanolamine (n-C14:0) [cytosol]

13. 2-Acyl-sn-glycero-3-phosphoethanolamine (n-C14:1) transporter via facilitated diffusion (periplasm)
   2-Acyl-sn-glycero-3-phosphoethanolamine (n-C14:1) [periplasm] => 2-Acyl-sn-glycero-3-phosphoethanolamine (n-C14:1) [cytosol]

14. 2-Acyl-sn-glycero-3-phosphoethanolamine (n-C16:0) transporter via facilitated diffusion (periplasm)
   2-Acyl-sn-glycero-3-phosphoethanolamine (n-C16:0) [periplasm] => 2-Acyl-sn-glycero-3-phosphoethanolamine (n-C16:0) [cytosol]

15. 2-Acyl-sn-glycero-3-phosphoethanolamine (n-C16:1) transporter via facilitated diffusion (periplasm)
   2-Acyl-sn-glycero-3-phosphoethanolamine (n-C16:1) [periplasm] => 2-Acyl-sn-glycero-3-phosphoethanolamine (n-C16:1) [cytosol]

16. 2-Acyl-sn-glycero-3-phosphoethanolamine (n-C18:0) transporter via facilitated diffusion (periplasm)
   2-Acyl-sn-glycero-3-phosphoethanolamine (n-C18:0) [periplasm] => 2-Acyl-sn-glycero-3-phosphoethanolamine (n-C18:0) [cytosol]

17. 2-Acyl-sn-glycero-3-phosphoethanolamine (n-C18:1) transporter via facilitated diffusion (periplasm)
   2-Acyl-sn-glycero-3-phosphoethanolamine (n-C18:1) [periplasm] => 2-Acyl-sn-glycero-3-phosphoethanolamine (n-C18:1) [cytosol]

18. 2-Acyl-sn-glycero-3-phosphoglycerol (n-C12:0) transporter via facilitated diffusion (periplasm)
   2-Acyl-sn-glycero-3-phosphoglycerol (n-C12:0) [periplasm] => 2-Acyl-sn-glycero-3-phosphoglycerol (n-C12:0) [cytosol]

19. 2-Acyl-sn-glycero-3-phosphoglycerol (n-C14:0) transporter via facilitated diffusion (periplasm)
   2-Acyl-sn-glycero-3-phosphoglycerol (n-C14:0) [periplasm] => 2-Acyl-sn-glycero-3-phosphoglycerol (n-C14:0) [cytosol]

20. 2-Acyl-sn-glycero-3-phosphoglycerol (n-C14:1) transporter via facilitated diffusion (periplasm)
   2-Acyl-sn-glycero-3-phosphoglycerol (n-C14:1) [periplasm] => 2-Acyl-sn-glycero-3-phosphoglycerol (n-C14:1) [cytosol]

21. 2-Acyl-sn-glycero-3-phosphoglycerol (n-C16:0) transporter via facilitated diffusion (periplasm)
   2-Acyl-sn-glycero-3-phosphoglycerol (n-C16:0) [periplasm] => 2-Acyl-sn-glycero-3-phosphoglycerol (n-C16:0) [cytosol]

22. 2-Acyl-sn-glycero-3-phosphoglycerol (n-C16:1) transporter via facilitated diffusion (periplasm)
   2-Acyl-sn-glycero-3-phosphoglycerol (n-C16:1) [periplasm] => 2-Acyl-sn-glycero-3-phosphoglycerol (n-C16:1) [cytosol]

23. 2-Acyl-sn-glycero-3-phosphoglycerol (n-C18:0) transporter via facilitated diffusion (periplasm)
   2-Acyl-sn-glycero-3-phosphoglycerol (n-C18:0) [periplasm] => 2-Acyl-sn-glycero-3-phosphoglycerol (n-C18:0) [cytosol]

24. 2-Acyl-sn-glycero-3-phosphoglycerol (n-C18:1) transporter via facilitated diffusion (periplasm)
   2-Acyl-sn-glycero-3-phosphoglycerol (n-C18:1) [periplasm] => 2-Acyl-sn-glycero-3-phosphoglycerol (n-C18:1) [cytosol]

25. 2 Phosphoglycolate transport inout via proton symport
   H+ [extracellular space] + 2-Phosphoglycolate [extracellular space] <=> 2-Phosphoglycolate [cytosol] + H+ [cytosol]

26. 3AMP transport via diffusion (extracellular to periplasm)
   3'-AMP [extracellular space] <=> 3'-AMP [periplasm]
   Genes: G_PROKKA_00565

27. 3CMP transport via diffusion (extracellular to periplasm)
   3'-cmp [extracellular space] <=> 3'-cmp [periplasm]
   Genes: G_PROKKA_00565

28. 3GMP transport via diffusion (extracellular to periplasm)
   3'-GMP [extracellular space] <=> 3'-GMP [periplasm]
   Genes: G_PROKKA_00565

29. 3 hydroxyphenylacetic acid transport via diffusion extracellular to periplasm
   3 Hydroxyphenylacetic acid [extracellular space] <=> 3 Hydroxyphenylacetic acid [periplasm]
   Genes: G_PROKKA_00565

30. HPA permease
   H+ [periplasm] + 3 Hydroxyphenylacetic acid [periplasm] => H+ [cytosol] + 3 Hydroxyphenylacetic acid [cytosol]

31. 3-hydroxypropionate transport via diffusion (extracellular to periplasm)
   3-Hydroxypropanoate [extracellular space] <=> 3-Hydroxypropanoate [periplasm]
   Genes: G_PROKKA_00565

32. 3-hydroxypropionate transport via proton symport (periplasm)
   3-Hydroxypropanoate [cytosol] + H+ [cytosol] => 3-Hydroxypropanoate [periplasm] + H+ [periplasm]

33. LalaDgluMdap (tripeptide) transport via diffusion (extracellular to periplasm)
   L-alanine-D-glutamate-meso-2,6-diaminoheptanedioate [extracellular space] <=> L-alanine-D-glutamate-meso-2,6-diaminoheptanedioate [periplasm]
   Genes: G_PROKKA_00565

34. Tripeptide (LalaDgluMdap) transport via ABC system (periplasm)
   ATP [cytosol] + H2O [cytosol] + L-alanine-D-glutamate-meso-2,6-diaminoheptanedioate [periplasm] => L-alanine-D-glutamate-meso-2,6-diaminoheptanedioate [cytosol] + ADP [cytosol] + H+ [cytosol] + Phosphate [cytosol]
   Genes: G_PROKKA_00476 or (G_PROKKA_00476 and G_PROKKA_00477)

35. 3UMP transport via diffusion (extracellular to periplasm)
   3'-UMP [extracellular space] <=> 3'-UMP [periplasm]
   Genes: G_PROKKA_00565

36. 4-hydroxyphenylacetaldehyde transport via diffusion (extracellular to periplasm)
   4-Hydroxyphenylacetaldehyde [extracellular space] <=> 4-Hydroxyphenylacetaldehyde [periplasm]
   Genes: G_PROKKA_00565

37. LalaDgluMdapDala (pentapeptide) transport via diffusion (extracellular to periplasm)
   L-alanine-D-glutamate-meso-2,6-diaminoheptanedioate-D-alanine [extracellular space] <=> L-alanine-D-glutamate-meso-2,6-diaminoheptanedioate-D-alanine [periplasm]
   Genes: G_PROKKA_00565

38. Tetrapeptide (LalaDgluMdapDala) transport via ABC system (periplasm)
   ATP [cytosol] + H2O [cytosol] + L-alanine-D-glutamate-meso-2,6-diaminoheptanedioate-D-alanine [periplasm] => L-alanine-D-glutamate-meso-2,6-diaminoheptanedioate-D-alanine [cytosol] + ADP [cytosol] + H+ [cytosol] + Phosphate [cytosol]
   Genes: G_PROKKA_00476 or (G_PROKKA_00476 and G_PROKKA_00477)

39. 5 Methylthio D ribose transport inout via proton symport
   5-Methylthio-D-ribose [extracellular space] + H+ [extracellular space] <=> 5-Methylthio-D-ribose [cytosol] + H+ [cytosol]

40. 4-aminobutyrate transport via diffusion (extracellular to periplasm)
   4-Aminobutanoate [extracellular space] <=> 4-Aminobutanoate [periplasm]
   Genes: G_PROKKA_00565

41. 4-aminobutyrate/glutamate antiport (periplasm)
   4-Aminobutanoate [cytosol] + L-Glutamate [periplasm] <=> L-Glutamate [cytosol] + 4-Aminobutanoate [periplasm]

42. Acetaldehyde reversible transport
   Acetaldehyde [extracellular space] <=> Acetaldehyde [cytosol]
   Genes: unknown gene

43. Acetaldehyde reversible transport (periplasm)
   Acetaldehyde [periplasm] <=> Acetaldehyde [cytosol]
   Genes: unknown gene

44. Acetaldehyde transport via diffusion (extracellular to periplasm)
   Acetaldehyde [extracellular space] <=> Acetaldehyde [periplasm]
   Genes: G_PROKKA_00565

45. N-acetylneuraminate proton symport
   N-Acetylneuraminate [extracellular space] + H+ [extracellular space] => N-Acetylneuraminate [cytosol] + H+ [cytosol]
   Genes: G_PROKKA_01560

46. Acetate transport via diffusion (extracellular to periplasm)
   Acetate [extracellular space] <=> Acetate [periplasm]
   Genes: G_PROKKA_00565 or G_PROKKA_01463

47. Na+/Acetate symport (periplasm)
   Acetate [periplasm] + Sodium [periplasm] <=> Acetate [cytosol] + Sodium [cytosol]
   Genes: G_PROKKA_01344

48. Adenine transport via diffusion (extracellular to periplasm)
   Adenine [extracellular space] <=> Adenine [periplasm]
   Genes: G_PROKKA_00565

49. Adenine transport via proton symport (reversible) (periplasm)
   Adenine [periplasm] + H+ [periplasm] <=> Adenine [cytosol] + H+ [cytosol]
   Genes: G_PROKKA_00364

50. Adenosine transport in via proton symport (periplasm)
   Adenosine [periplasm] + H+ [periplasm] <=> Adenosine [cytosol] + H+ [cytosol]

51. GlcNAc-anhMurNAc tripeptide transport in via proton symport (periplasm)
   N-Acetyl-D-glucosamine(anhydrous)N-Acetylmuramyl-tripeptide [periplasm] + H+ [periplasm] => N-Acetyl-D-glucosamine(anhydrous)N-Acetylmuramyl-tripeptide [cytosol] + H+ [cytosol]
   Genes: G_PROKKA_00194 or G_PROKKA_00507

52. GlcNAc-anhMurNAc tetrapeptide transport in via proton symport (periplasm)
   N-Acetyl-D-glucosamine(anhydrous)N-Acetylmuramyl-tetrapeptide [periplasm] + H+ [periplasm] => N-Acetyl-D-glucosamine(anhydrous)N-Acetylmuramyl-tetrapeptide [cytosol] + H+ [cytosol]
   Genes: G_PROKKA_00194 or G_PROKKA_00507

53. Agmatine transport via diffusion (extracellular to periplasm)
   Agmatine [extracellular space] <=> Agmatine [periplasm]
   Genes: G_PROKKA_00565

54. 2 oxoglutarate reversible transport via symport
   2-Oxoglutarate [extracellular space] + H+ [extracellular space] <=> 2-Oxoglutarate [cytosol] + H+ [cytosol]
   Genes: G_PROKKA_01560

55. L-alanine transport via ABC system
   ATP [cytosol] + H2O [cytosol] + L-Alanine [extracellular space] => ADP [cytosol] + L-Alanine [cytosol] + H+ [cytosol] + Phosphate [cytosol]
   Genes: G_PROKKA_00851 or G_PROKKA_01570

56. L alanine reversible transport via proton symport
   L-Alanine [extracellular space] + H+ [extracellular space] <=> L-Alanine [cytosol] + H+ [cytosol]
   Genes: G_PROKKA_00413

57. D-alanyl-D-alanine (DalaDala) transport via diffusion (extracellular to periplasm)
   D-Alanyl-D-alanine [extracellular space] <=> D-Alanyl-D-alanine [periplasm]
   Genes: G_PROKKA_00565

58. D-alanyl-D-alanine (DalaDala) transport via ABC system (periplasm)
   ATP [cytosol] + H2O [cytosol] + D-Alanyl-D-alanine [periplasm] => ADP [cytosol] + D-Alanyl-D-alanine [cytosol] + H+ [cytosol] + Phosphate [cytosol]
   Genes: G_PROKKA_00477

59. L-alanine transport via diffusion (extracellular to periplasm)
   L-Alanine [extracellular space] <=> L-Alanine [periplasm]
   Genes: G_PROKKA_00565

60. L-alanine transport via ABC system (periplasm)
   ATP [cytosol] + H2O [cytosol] + L-Alanine [periplasm] => ADP [cytosol] + L-Alanine [cytosol] + H+ [cytosol] + Phosphate [cytosol]
   Genes: G_PROKKA_00530 or G_PROKKA_01570

61. GlcNAc-anhMurNAc transport via diffusion (extracellular to periplasm)
   N-Acetyl-D-glucosamine(anhydrous)N-Acetylmuramic acid [extracellular space] <=> N-Acetyl-D-glucosamine(anhydrous)N-Acetylmuramic acid [periplasm]
   Genes: G_PROKKA_00565

62. GlcNAc-anhMurNAc transport in via proton symport (periplasm)
   N-Acetyl-D-glucosamine(anhydrous)N-Acetylmuramic acid [periplasm] + H+ [periplasm] => N-Acetyl-D-glucosamine(anhydrous)N-Acetylmuramic acid [cytosol] + H+ [cytosol]
   Genes: G_PROKKA_00194 or G_PROKKA_00507

63. L-arabinose transport via proton symport
   L-Arabinose [extracellular space] + H+ [extracellular space] <=> L-Arabinose [cytosol] + H+ [cytosol]

64. L-arabinose transport via proton symport (periplasm)
   L-Arabinose [periplasm] + H+ [periplasm] <=> L-Arabinose [cytosol] + H+ [cytosol]

65. L-arabinose transport via proton antiport (periplasm)
   L-Arabinose [cytosol] + H+ [periplasm] => H+ [cytosol] + L-Arabinose [periplasm]
   Genes: G_PROKKA_01153

66. L-arabinose transport via diffusion (extracellular to periplasm)
   L-Arabinose [extracellular space] <=> L-Arabinose [periplasm]
   Genes: G_PROKKA_00565

67. L-arginine transport via ABC system, EC 3.6.3.21
   ATP [cytosol] + H2O [cytosol] + L-Arginine [extracellular space] => ADP [cytosol] + L-Arginine [cytosol] + H+ [cytosol] + Phosphate [cytosol]
   Genes: G_PROKKA_01285

68. L-arginine transport out via proton antiport (cytoplasm to periplasm)
   L-Arginine [cytosol] + H+ [periplasm] => H+ [cytosol] + L-Arginine [periplasm]
   Genes: G_PROKKA_00171

69. L-arginine transport via diffusion (extracellular to periplasm)
   L-Arginine [extracellular space] <=> L-Arginine [periplasm]
   Genes: G_PROKKA_00565

70. L-asparagine transport via diffusion (extracellular to periplasm)
   L-Asparagine [extracellular space] <=> L-Asparagine [periplasm]
   Genes: G_PROKKA_00565

71. L-asparagine transport via ABC system (periplasm)
   ATP [cytosol] + H2O [cytosol] + L-Asparagine [periplasm] => ADP [cytosol] + L-Asparagine [cytosol] + H+ [cytosol] + Phosphate [cytosol]

72. Arsenite efflux via ATP hydrolysis (periplasm), EC 3.6.3.16
   Arsenite [cytosol] + ATP [cytosol] + H2O [cytosol] => ADP [cytosol] + H+ [cytosol] + Phosphate [cytosol] + Arsenite [periplasm]
   Genes: G_PROKKA_01918

73. Arsenite transport via diffusion (extracellular to periplasm)
   Arsenite [extracellular space] <=> Arsenite [periplasm]
   Genes: G_PROKKA_00565

74. Arsenate transporter (extracellular to periplasm)
   Arsenate [extracellular space] <=> Arsenate [periplasm]
   Genes: G_PROKKA_01463

75. Arsenate reversible transport via symport (periplasm)
   H+ [periplasm] + Arsenate [periplasm] <=> Arsenate [cytosol] + H+ [cytosol]

76. L-aspartate transport via ABC system, EC 3.6.3.21
   ATP [cytosol] + H2O [cytosol] + L-Aspartate [extracellular space] => ADP [cytosol] + L-Aspartate [cytosol] + H+ [cytosol] + Phosphate [cytosol]
   Genes: G_PROKKA_01035

77. L-aspartate transport via diffusion (extracellular to periplasm)
   L-Aspartate [extracellular space] <=> L-Aspartate [periplasm]
   Genes: G_PROKKA_00565

78. L-aspartate transport via ABC system (periplasm), EC 3.6.3.21
   ATP [cytosol] + H2O [cytosol] + L-Aspartate [periplasm] => ADP [cytosol] + L-Aspartate [cytosol] + H+ [cytosol] + Phosphate [cytosol]
   Genes: G_PROKKA_01035 or (G_PROKKA_01032 and G_PROKKA_01033 and G_PROKKA_01034 and G_PROKKA_01035)

79. ATP synthase (four protons for one ATP) (periplasm), EC 3.6.3.14
   ADP [cytosol] + Phosphate [cytosol] + 4 H+ [periplasm] => ATP [cytosol] + 3 H+ [cytosol] + H2O [cytosol]
   Genes: G_PROKKA_01676 or (G_PROKKA_01436 and G_PROKKA_01437 and G_PROKKA_01438 and G_PROKKA_01439) or (G_PROKKA_01436 and G_PROKKA_01437 and G_PROKKA_01438 and G_PROKKA_01439 and G_PROKKA_01440 and G_PROKKA_01441 and G_PROKKA_01442 and G_PROKKA_01443)

80. Butanol transport via diffusion (extracellular to periplasm)
   Butanol [extracellular space] <=> Butanol [periplasm]
   Genes: G_PROKKA_01463

81. Butanol transport via proton symport (periplasm)
   H+ [periplasm] + Butanol [periplasm] <=> H+ [cytosol] + Butanol [cytosol]

82. Butanesulfonate transport via ABC system
   ATP [cytosol] + H2O [cytosol] + Butanesulfonate [extracellular space] => ADP [cytosol] + H+ [cytosol] + Phosphate [cytosol] + Butanesulfonate [cytosol]

83. Butanesulfonate transport via diffusion (extracellular to periplasm)
   Butanesulfonate [extracellular space] <=> Butanesulfonate [periplasm]
   Genes: G_PROKKA_00565 or G_PROKKA_01463

84. Butanesulfonate transport via ABC system (periplasm)
   ATP [cytosol] + H2O [cytosol] + Butanesulfonate [periplasm] => ADP [cytosol] + Butanesulfonate [cytosol] + H+ [cytosol] + Phosphate [cytosol]
   Genes: G_PROKKA_00063 or G_PROKKA_01927 or G_PROKKA_01928 or (G_PROKKA_01927 and G_PROKKA_01928)

85. Butyrate transport via diffusion (extracellular to periplasm)
   Butyrate (n-C4:0) [extracellular space] <=> Butyrate (n-C4:0) [periplasm]
   Genes: G_PROKKA_00565 or G_PROKKA_01463

86. Butyrate transport via sodium symport (periplasm)
   Butyrate (n-C4:0) [periplasm] + Sodium [periplasm] => Butyrate (n-C4:0) [cytosol] + Sodium [cytosol]

87. Calcium transport via ABC system (periplasm), EC 3.6.3.8
   ATP [cytosol] + Calcium [cytosol] + H2O [cytosol] => ADP [cytosol] + H+ [cytosol] + Phosphate [cytosol] + Calcium [periplasm]

88. Calcium (Ca+2) transport via diffusion (extracellular to periplasm), EC 3.6.3.8
   Calcium [extracellular space] <=> Calcium [periplasm]
   Genes: G_PROKKA_00565 or G_PROKKA_01463

89. Calcium transport inout via proton antiporter
   Calcium [cytosol] + H+ [extracellular space] <=> H+ [cytosol] + Calcium [extracellular space]
   Genes: G_PROKKA_00506

90. L-Cysteinylglycine transport via diffusion (extracellular to periplasm)
   Cys-Gly [extracellular space] <=> Cys-Gly [periplasm]
   Genes: G_PROKKA_00565

91. L-Cysteinylglycine (Cys-Gly) transport via ABC system (periplasm)
   ATP [cytosol] + H2O [cytosol] + Cys-Gly [periplasm] => ADP [cytosol] + Cys-Gly [cytosol] + H+ [cytosol] + Phosphate [cytosol]
   Genes: G_PROKKA_00477

92. Choline transport via ABC system
   ATP [cytosol] + H2O [cytosol] + Choline [extracellular space] => ADP [cytosol] + Choline [cytosol] + H+ [cytosol] + Phosphate [cytosol]
   Genes: G_PROKKA_00063

93. Choline transport via diffusion (extracellular to periplasm)
   Choline [extracellular space] <=> Choline [periplasm]
   Genes: G_PROKKA_00565

94. Choline transport via ABC system (periplasm)
   ATP [cytosol] + H2O [cytosol] + Choline [periplasm] => ADP [cytosol] + Choline [cytosol] + H+ [cytosol] + Phosphate [cytosol]
   Genes: G_PROKKA_00063 or G_PROKKA_00530

95. Choline transport via proton symport (periplasm)
   Choline [periplasm] + H+ [periplasm] => Choline [cytosol] + H+ [cytosol]
   Genes: G_PROKKA_02105

96. CHOLS LPAREN ex RPAREN
   Choline sulfate [extracellular space] <=> Choline sulfate [periplasm]
   Genes: G_PROKKA_01173

97. Choline sulfate ABC transporter
   ATP [cytosol] + H2O [cytosol] + Choline sulfate [periplasm] => ADP [cytosol] + H+ [cytosol] + Phosphate [cytosol] + Choline sulfate [cytosol]

98. Chloride (Cl-1) transport via diffusion (extracellular to periplasm)
   Chloride [extracellular space] <=> Chloride [periplasm]
   Genes: G_PROKKA_00565 or G_PROKKA_01463

99. Chloride transport out via proton antiport (2:1) (periplasm)
   H+ [cytosol] + 2 Chloride [periplasm] => 2 Chloride [cytosol] + H+ [periplasm]

100. CO2 transporter via diffusion
   CO2 [extracellular space] <=> CO2 [cytosol]
   Genes: unknown gene

101. CO2 transport via diffusion (extracellular to periplasm)
   CO2 [extracellular space] <=> CO2 [periplasm]
   Genes: G_PROKKA_00565 or G_PROKKA_01463

102. CO2 transporter via diffusion (periplasm)
   CO2 [periplasm] <=> CO2 [cytosol]
   Genes: unknown gene

103. L-carnitine transport via ABC system
   ATP [cytosol] + H2O [cytosol] + L-Carnitine [extracellular space] => ADP [cytosol] + L-Carnitine [cytosol] + H+ [cytosol] + Phosphate [cytosol]
   Genes: G_PROKKA_00063

104. L-carnitine outward transport (H+ antiport)
   L-Carnitine [periplasm] + H+ [periplasm] <=> L-Carnitine [cytosol] + H+ [cytosol]
   Genes: G_PROKKA_01560 or G_PROKKA_01872

105. L-carnitine transport via diffusion (extracellular to periplasm)
   L-Carnitine [extracellular space] <=> L-Carnitine [periplasm]
   Genes: G_PROKKA_00565

106. L-carnitine/D-carnitine antiporter (periplasm)
   D-Carnitine [cytosol] + L-Carnitine [periplasm] => L-Carnitine [cytosol] + D-Carnitine [periplasm]

107. D-carnitine outward transport (H+ antiport)
   D-Carnitine [periplasm] + H+ [periplasm] <=> D-Carnitine [cytosol] + H+ [cytosol]
   Genes: G_PROKKA_01560 or G_PROKKA_01872

108. Cytosine transport in via proton symport
   Cytosine [extracellular space] + H+ [extracellular space] => Cytosine [cytosol] + H+ [cytosol]
   Genes: G_PROKKA_01229

109. Crotonobetaine transport via ABC system (periplasm)
   ATP [cytosol] + H2O [cytosol] + Crotonobetaine [periplasm] => ADP [cytosol] + Crotonobetaine [cytosol] + H+ [cytosol] + Phosphate [cytosol]

110. Cronobetaine outward transport (H+ antiport)
   Crotonobetaine [periplasm] + H+ [periplasm] <=> Crotonobetaine [cytosol] + H+ [cytosol]
   Genes: G_PROKKA_01560 or G_PROKKA_01872

111. Cyanide transport via diffusion (extracellular to periplasm)
   Hydrogen cyanide [extracellular space] <=> Hydrogen cyanide [periplasm]
   Genes: G_PROKKA_00565

112. Cyanate transport via proton symport
   Cyanate [extracellular space] + H+ [extracellular space] => Cyanate [cytosol] + H+ [cytosol]
   Genes: G_PROKKA_01733

113. Cyanate transport via diffusion (extracellular to periplasm)
   Cyanate [extracellular space] <=> Cyanate [periplasm]
   Genes: G_PROKKA_00565

114. Cyanate transport via proton symport (periplasm)
   Cyanate [periplasm] + H+ [periplasm] => Cyanate [cytosol] + H+ [cytosol]
   Genes: G_PROKKA_01733

115. CYO1 KT
   2 H+ [cytosol] + Ubiquinol-8 [cytosol] + 2 Ferricytochrome c [cytosol] => Ubiquinone-8 [cytosol] + 2 H+ [periplasm] + 2 Ferrocytochrome c C42H53FeN8O6S2 [cytosol]
   Genes: G_PROKKA_00886 and G_PROKKA_00887 and G_PROKKA_00888

116. L-cysteine export via ABC system (cytoplasm to periplasm), EC 3.6.3.21
   ATP [cytosol] + L-Cysteine [cytosol] + H2O [cytosol] => ADP [cytosol] + H+ [cytosol] + Phosphate [cytosol] + L-Cysteine [periplasm]
   Genes: G_PROKKA_00814 and G_PROKKA_00815

117. L-cysteine transport via diffusion (extracellular to periplasm)
   L-Cysteine [extracellular space] <=> L-Cysteine [periplasm]
   Genes: G_PROKKA_00565

118. Cytochrome oxidase bd (ubiquinol-8: 2 protons)
   2 H+ [cytosol] + 0.5 O2 [cytosol] + Ubiquinol-8 [cytosol] => H2O [cytosol] + Ubiquinone-8 [cytosol] + 2 H+ [extracellular space]
   Genes: G_PROKKA_00063 or (G_PROKKA_00812 and G_PROKKA_00813)

119. Cytochrome oxidase bd (ubiquinol-8: 2 protons) (periplasm)
   2 H+ [cytosol] + 0.5 O2 [cytosol] + Ubiquinol-8 [cytosol] => H2O [cytosol] + Ubiquinone-8 [cytosol] + 2 H+ [periplasm]
   Genes: G_PROKKA_00812 or (G_PROKKA_00812 and G_PROKKA_00813)

120. Cytidine transport via diffusion (extracellular to periplasm)
   Cytidine [extracellular space] <=> Cytidine [periplasm]
   Genes: G_PROKKA_00565

121. D-alanine transport via proton symport
   D-Alanine [extracellular space] + H+ [extracellular space] <=> D-Alanine [cytosol] + H+ [cytosol]
   Genes: G_PROKKA_00413

122. D-Alanine transport via diffusion (extracellular to periplasm)
   D-Alanine [extracellular space] <=> D-Alanine [periplasm]
   Genes: G_PROKKA_00565

123. D-arabinose transport via proton antiport (periplasm)
   H+ [periplasm] + D Arabinose [cytosol] => H+ [cytosol] + D Arabinose [periplasm]
   Genes: G_PROKKA_01153

124. D-arabinose transport via diffusion (extracellular to periplasm)
   D Arabinose [extracellular space] <=> D Arabinose [periplasm]
   Genes: G_PROKKA_00565

125. Decanoate transport via diffusion (extracellular to periplasm)
   Decanoate (n-C10:0) [extracellular space] <=> Decanoate (n-C10:0) [periplasm]
   Genes: G_PROKKA_00565

126. Fatty-acid-CoA ligase (decanoate transport via vectoral Co-A coupling)
   ATP [cytosol] + CoA [cytosol] + Decanoate (n-C10:0) [periplasm] + H+ [periplasm] => AMP [cytosol] + Decanoyl-CoA (n-C10:0CoA) [cytosol] + H+ [cytosol] + Diphosphate [cytosol]
   Genes: G_PROKKA_00229 or G_PROKKA_01183 or G_PROKKA_01687 or G_PROKKA_01703 or G_PROKKA_01920

127. Dipeptide transport via ABC system  cgly
   ATP [cytosol] + H2O [cytosol] + Cys-Gly [extracellular space] => ADP [cytosol] + Cys-Gly [cytosol] + H+ [cytosol] + Phosphate [cytosol]
   Genes: G_PROKKA_00476 and G_PROKKA_00477

128. D lactate transport via proton symport
   H+ [extracellular space] + D-Lactate [extracellular space] <=> H+ [cytosol] + D-Lactate [cytosol]
   Genes: G_PROKKA_00756

129. D-lactate transport via proton symport (periplasm)
   H+ [periplasm] + D-Lactate [periplasm] <=> H+ [cytosol] + D-Lactate [cytosol]
   Genes: G_PROKKA_00756

130. D-lactate transport via diffusion (extracellular to periplasm)
   D-Lactate [extracellular space] <=> D-Lactate [periplasm]
   Genes: G_PROKKA_00565

131. Dimethyl sulfoxide transport via diffusion (extracellular to periplasm)
   Dimethyl sulfoxide [extracellular space] <=> Dimethyl sulfoxide [periplasm]
   Genes: G_PROKKA_00565

132. Dimethyl sulfoxide reductase (Demethylmenaquinol 8) (periplasm)
   2-Demethylmenaquinol 8 [cytosol] + Dimethyl sulfoxide [periplasm] => 2-Demethylmenaquinone 8 [cytosol] + Dimethyl sulfide [periplasm] + H2O [periplasm]

133. NADH dehydrogenase (demethylmenaquinone-8 & 3 protons) (periplasm), EC 1.6.5.3
   2-Demethylmenaquinone 8 [cytosol] + 4 H+ [cytosol] + NADH [cytosol] => 2-Demethylmenaquinol 8 [cytosol] + NAD+ [cytosol] + 3 H+ [periplasm]
   Genes: (G_PROKKA_02008 and G_PROKKA_02009 and G_PROKKA_02010 and G_PROKKA_02011 and G_PROKKA_02012 and G_PROKKA_02013 and G_PROKKA_02014 and G_PROKKA_02015 and G_PROKKA_02016 and G_PROKKA_02017 and G_PROKKA_02018 and G_PROKKA_02019) or (G_PROKKA_02008 and G_PROKKA_02009 and G_PROKKA_02010 and G_PROKKA_02011 and G_PROKKA_02012 and G_PROKKA_02013 and G_PROKKA_02014 and G_PROKKA_02015 and G_PROKKA_02016 and G_PROKKA_02017 and G_PROKKA_02018 and G_PROKKA_02019 and G_PROKKA_02020)

134. Trimethylamine N-oxide reductase (demethylmenaquinol 8) (periplasm)
   2-Demethylmenaquinol 8 [cytosol] + H+ [periplasm] + Trimethylamine N-oxide [periplasm] => 2-Demethylmenaquinone 8 [cytosol] + H2O [periplasm] + Trimethylamine [periplasm]

135. NADH dehydrogenase (demethylmenaquinone-8 & 2.8 protons), EC 1.6.5.3
   2-Demethylmenaquinone 8 [cytosol] + 3.8 H+ [cytosol] + NADH [cytosol] => 2-Demethylmenaquinol 8 [cytosol] + NAD+ [cytosol] + 2.8 H+ [extracellular space]
   Genes: G_PROKKA_02008 and G_PROKKA_02009 and G_PROKKA_02010 and G_PROKKA_02011 and G_PROKKA_02012 and G_PROKKA_02013 and G_PROKKA_02014 and G_PROKKA_02015 and G_PROKKA_02016 and G_PROKKA_02017 and G_PROKKA_02018 and G_PROKKA_02019 and G_PROKKA_02020

136. Trimethylamine transport via diffusion (extracellular to periplasm)
   Trimethylamine [extracellular space] <=> Trimethylamine [periplasm]
   Genes: G_PROKKA_00565

137. Dimethyl sulfide transport via diffusion (extracellular to periplasm)
   Dimethyl sulfide [extracellular space] <=> Dimethyl sulfide [periplasm]
   Genes: G_PROKKA_00565

138. D-serine transport via diffusion (extracellular to periplasm)
   D-Serine [extracellular space] <=> D-Serine [periplasm]
   Genes: G_PROKKA_00565

139. D-serine transport in via proton symport (periplasm)
   H+ [periplasm] + D-Serine [periplasm] => H+ [cytosol] + D-Serine [cytosol]

140. Phosphoethanolamine lipid A transport via ABC system (periplasm to extracellular)
   ATP [cytosol] + H2O [cytosol] + Phosphoethanolamine KDO(2)-lipid (A) [periplasm] => ADP [cytosol] + H+ [cytosol] + Phosphate [cytosol] + Phosphoethanolamine KDO(2)-lipid (A) [extracellular space]
   Genes: (G_PROKKA_00855 and G_PROKKA_00856 and G_PROKKA_01423) or (G_PROKKA_00855 and G_PROKKA_00856 and G_PROKKA_01422 and G_PROKKA_01423)